microRNA: hsa-miR-4421
Species: Homo sapiens
Database: DIANA-TarBase

Experimentally supported targets (13):
CD69, ELK4, ETFBKMT, HELLS, LRCH3, PEX19, POLQ, RETSAT, RNF187, RSRC2, THOC7, USP9X, ZC3H14
